One lipid class (a kind of Ganglioside), from SwissLipids.
SMILES: CC(=O)N[C@@H]1[C@@H](O)C[C@@](O[C@H](CO)[C@@H](O)[C@@H]2O[C@@](C[C@H](O)[C@H]2NC(C)=O)(O[C@H]2[C@@H](O)[C@@H](CO)O[C@@H](O[C@H]3[C@H](O)[C@@H](O)[C@H](OC[C@H](NC([*])=O)[C@H](O)[*])O[C@@H]3CO)[C@@H]2O)C([O-])=O)(O[C@H]1[C@H](O)[C@H](O)CO)C([O-])=O

Together, these records describe Ganglioside GD3.